Candidate Homo sapiens genes, from OCR of the figure and alias matching: JAK2, SOCS3, PDK1, POMC
Candidate Mus musculus genes, from OCR of the figure and alias matching: Jak2, Socs3, Pdk1, Pomc

Caption: Insulin signals via IRS-PI3K to activate TRPC 5 channels in POMC neurons, which generates a robust inward cationic current to depolarize POMC neurons and increase their excitability. Similarly, leptin binding to its receptor (LRb) triggers the recruitment of the tyrosine kinase Janus kinase (JAK) 2, leading to the activation of the JAK/signal transducer and activator of transcription (STAT) signaling pathway and simultaneously activation of PI3K, which also activates TRPC 5 channels. PI3K (p85/p110) will also accelerate the rapid insertion of TPRC 5 channels into the plasma membrane. PDK1, 3-phosphoinositide–dependent protein kinase-1. [Modified from Fig. 8, . Endocrinology 159, 647-664.]
Paper: TRPCing around the Hypothalamus. Martin J. Kelly, et al. Front Neuroendocrinol. 2018 Oct;51:116-124. PMC6175656, F3
Pathway figure: TRPCing around the Hypothalamus
